MNXR97927: Endomannosidase (glc2man-producing), Golgi apparatus

Reaction: (2)[glucose-1,3]-mannose oligosaccharide (MNXM13501) + (alpha-D-mannosyl)7-beta-D-mannosyl-diacetylchitobiosyl-L-asparagine, isoform A (protein) (MNXM5382) = (alpha-D-Glucosyl)2-(alpha-D-mannosyl)8-beta-D-mannosyl-diacetylchitobiosyl-L-asparagine (protein) (MNXM6531) + H2O (WATER)
Not balanced or not checked.
Compounds:
- (2)[glucose-1,3]-mannose oligosaccharide (MNXM13501; biggM:glc2man)
- (alpha-D-mannosyl)7-beta-D-mannosyl-diacetylchitobiosyl-L-asparagine, isoform A (protein) (MNXM5382; biggM:m7masnA)
- (alpha-D-Glucosyl)2-(alpha-D-mannosyl)8-beta-D-mannosyl-diacetylchitobiosyl-L-asparagine (protein) (MNXM6531; biggM:g2m8masn)
- H2O (WATER; mnx:WATER), H2O, charge 0, SMILES [H]O[H]

The same reaction in each source database:
- BiGG ENMAN2g (Endomannosidase (glc2man-producing), Golgi apparatus): (2)[glucose-1,3]-mannose oligosaccharide + (alpha-D-mannosyl)7-beta-D-mannosyl-diacetylchitobiosyl-L-asparagine, isoform A (protein) = H2O H2O + (alpha-D-Glucosyl)2-(alpha-D-mannosyl)8-beta-D-mannosyl-diacetylchitobiosyl-L-asparagine (protein)
